candesartan
Mus musculus, Comparative Toxicogenomics Database, MeSH C081643

Interactions in context:
- candesartan inhibits the reaction [AGT protein modified form results in increased expression of COL1A2 protein] (PMID 11729239)
- candesartan inhibits the reaction [AGT results in increased expression of NOS3 protein] (PMID 12065685)
- candesartan inhibits the reaction [AGT results in increased expression of PTGS2 protein] (PMID 12065685)
- candesartan inhibits the reaction [AGT results in increased expression of VEGFA protein] (PMID 12065685)
- candesartan inhibits the reaction [Palmitic Acid results in decreased phosphorylation of FOXO1 protein] (PMID 21255808)
- [GCG protein co-treated with candesartan] inhibits the reaction [Palmitic Acid results in decreased phosphorylation of FOXO1 protein] (PMID 21255808)
- [GCG protein co-treated with candesartan] inhibits the reaction [Palmitic Acid results in decreased phosphorylation of IRS2 protein] (PMID 21255808)
- candesartan inhibits the reaction [Palmitic Acid results in decreased phosphorylation of IRS2 protein] (PMID 21255808)
- candesartan inhibits the reaction [Isoproterenol results in increased phosphorylation of MAPK8 protein] (PMID 20562518)
- candesartan inhibits the reaction [Palmitic Acid results in increased expression of UCP2 mRNA] (PMID 20667613)

Effects on cell and tissue processes:
- [candesartan co-treated with GCG protein] inhibits the reaction [Glucose results in increased apoptotic process], in Islets of Langerhans (PMID 21255808)
- [candesartan co-treated with GCG protein] inhibits the reaction [Glucose results in increased apoptotic process], in Pancreas, Cell Line (PMID 21255808)
- candesartan results in decreased apoptotic process, in Pancreas, Cell Line (PMID 21255808)
- candesartan results in decreased apoptotic process, in Islets of Langerhans (PMID 21255808)
- candesartan inhibits the reaction [Palmitic Acid results in increased response to oxidative stress], in Pancreas, Cell Line (PMID 20667613)
- candesartan inhibits the reaction [Palmitic Acid results in increased response to oxidative stress], in Islets of Langerhans, Cell Line (PMID 20667613)
